A glycan

Properties
- Mass: 470.4 (Cer)
- Composition: (Gal)2 (LFuc)1 (Cer)1

This glycan is II3Fuca-nGa2-Cer.
KEGG glycan G07666
Also called: (Gal)2 (LFuc)1 (Cer)1

Cross-references
- CCSD
- GlyTouCan: G10410FW
- JCGGDB: JCGG-STR027420
